RHEA:32815: Hg(2+)(in) = Hg(2+)(out)

Left side:
- Hg(2+) [mercury(2+)] (inside): CHEBI:16793; formula Hg, charge 2; SMILES [Hg+2]
Right side:
- Hg(2+) [mercury(2+)] (outside): CHEBI:16793; formula Hg, charge 2; SMILES [Hg+2]
Reaction SMILES (left to right): [Hg+2]>>[Hg+2]
Status: approved, transport across a membrane, chemically balanced.

Literature: PMID:16638970
